1-tetradec-7-enoyl-sn-glycerol 3-phosphate (cpd15330) in ModelSEED biochemistry

formula C17H32O7P, charge -1, mass 379.0

BiGG 1tdec7eg3p

Formed in:
- 2 H+ + Glycerol-3-phosphate + Tetradecenoyl-ACP <=> ACP + 1-tetradec-7-enoyl-sn-glycerol 3-phosphate (rxn08548, EC 2.3.1.15)
- H2O + 1,2-ditetradec-7-enoyl-sn-glycerol 3-phosphate <=> H+ + tetradecenoate + 1-tetradec-7-enoyl-sn-glycerol 3-phosphate (rxn09146, EC 3.1.1.4)
Consumed in:
- H+ + Tetradecenoyl-ACP + 1-tetradec-7-enoyl-sn-glycerol 3-phosphate <=> ACP + 1,2-ditetradec-7-enoyl-sn-glycerol 3-phosphate (rxn08085, EC 2.3.1.51)
- H2O + 1-tetradec-7-enoyl-sn-glycerol 3-phosphate <=> 2 H+ + Glycerol-3-phosphate + tetradecenoate (rxn08798, EC 3.1.1.5)